Reaction catalysed:
- a quinone + succinate = fumarate + a quinol
Rhea reactions: a ubiquinone + succinate = a ubiquinol + fumarate (RHEA:13713); a menaquinone + succinate = a menaquinol + fumarate (RHEA:27834); a quinone + succinate = fumarate + a quinol (RHEA:40523); a rhodoquinone + succinate = a rhodoquinol + fumarate (RHEA:75711)
Cofactors recorded on its proteins: [2Fe-2S] cluster (51), [3Fe-4S] cluster (51), [4Fe-4S] cluster (51), FAD (47)
Pathways recorded on its proteins:
- Carbohydrate metabolism; tricarboxylic acid cycle; fumarate from succinate (eukaryal route) (53)
- Carbohydrate metabolism; tricarboxylic acid cycle; fumarate from succinate (bacterial route) (23)

Swiss-Prot proteins (98 in 52 organisms):
- Arabidopsis thaliana (Mouse-ear cress): SDH1-1 (O82663), SDH1-2 (Q9ZPX5), SDH2-1 (Q8LBZ7), SDH2-2 (Q8LB02), SDH2-3 (Q9FJP9)
- Ascaris suum (Pig roundworm) (Ascaris lumbricoides): SDHA1 (Q33862), SDHA2 (Q8WSR3), SDHB (O44074)
- Bacillus subtilis (strain 168): sdhA (P08065), sdhB (P08066)
- Bos taurus (Bovine): SDHA (P31039), SDHB (Q3T189)
- Caenorhabditis briggsae: sdhb-1 (A8WPF0)
- Caenorhabditis elegans: sdha-1 (Q09508), sdhb-1 (Q09545)
- Candida glabrata (strain ATCC 2001 / BCRC 20586 / JCM 3761 / NBRC 0622 / NRRL Y-65 / CBS 138) (Yeast) (Nakaseomyces glabratus): SDH2 (Q6FWS8)
- Chondrus crispus (Carrageen Irish moss) (Polymorpha crispa): SDH2 (P48932)
- Coxiella burnetii (strain RSA 493 / Nine Mile phase I): sdhA (P51054), sdhB (P51053)
- Cyanidium caldarium (Red alga): SDH2 (P48933)
- Danio rerio (Zebrafish) (Brachydanio rerio): sdha (Q7ZVF3), sdhb (A5PL98)
- Dictyostelium discoideum (Social amoeba): sdhA (Q9U3X4), sdhB (Q55CC2)
- Drosophila melanogaster (Fruit fly): SdhA (Q94523), SdhB (P21914)
- Eremothecium gossypii (strain ATCC 10895 / CBS 109.51 / FGSC 9923 / NRRL Y-1056) (Yeast) (Ashbya gossypii): SDH2 (Q75CI4)
- Escherichia coli (strain K12): frdA (P00363), frdB (P0AC47), sdhA (P0AC41), sdhB (P07014)
- Escherichia coli O157:H7: frdB (P0AC49), sdhA (P0AC43)
- Escherichia coli O6:H1 (strain CFT073 / ATCC 700928 / UPEC): frdB (P0AC48), sdhA (P0AC42)
- Gallus gallus (Chicken): SDHA (Q9YHT1), SDHB (Q9YHT2)
- Haemophilus influenzae (strain ATCC 51907 / DSM 11121 / KW20 / Rd): frdA (P44894), frdB (P44893)
- Helicobacter pylori (strain ATCC 700392 / 26695) (Campylobacter pylori): frdA (O06913), frdB (O06914)
- Helicobacter pylori (strain J99 / ATCC 700824) (Campylobacter pylori J99): frdA (Q9ZMP0), frdB (Q9ZMP1)
- Homo sapiens (Human): SDHA (P31040), SDHB (P21912)
- Macaca fascicularis (Crab-eating macaque) (Cynomolgus monkey): SDHA (Q8HXW3)
- Mesocricetus auratus (Golden hamster): SDHA (Q0QF17)
- Mus musculus (Mouse): Sdha (Q8K2B3), Sdhb (Q9CQA3)
- Mycobacterium bovis (strain ATCC BAA-935 / AF2122/97): frdA (P64175)
- Mycobacterium tuberculosis (strain ATCC 25618 / H37Rv): frdA (P9WN91), frdB (P9WN89)
- Mycobacterium tuberculosis (strain CDC 1551 / Oshkosh): frdA (P9WN90), frdB (P9WN88)
- Mycosarcoma maydis (Corn smut fungus) (Ustilago maydis): SDH2 (P32420)
- Oryza sativa subsp. japonica (Rice): SDH1 (Q6ZDY8), SDH2-1 (Q9S827), SDH2-2 (Q6H4G3)
- Paracoccus denitrificans: sdhA (Q59661), sdhB (Q59662)
- Pongo abelii (Sumatran orangutan) (Pongo pygmaeus abelii): SDHA (Q5R616)
- Porphyra purpurea (Red seaweed) (Ulva purpurea): SDH2 (P80477)
- Prodigiosinella confusarubida (Serratia sp. (strain ATCC 39006)): frdA (V3TQ67), sdhA (G4V4G6)
- Proteus vulgaris: frdA (P20922), frdB (P20921)
- Rattus norvegicus (Rat): Sdha (Q920L2), Sdhb (P21913)
- Reclinomonas americana: SDH2 (P80480)
- Rickettsia bellii (strain RML369-C): sdhA (Q1RHB9), sdhB (Q1RGP3)
- Rickettsia conorii (strain ATCC VR-613 / Malish 7): sdhA (Q92J97), sdhB (Q92JJ8)
- Rickettsia felis (strain ATCC VR-1525 / URRWXCal2) (Rickettsia azadi): sdhA (Q4UJM1), sdhB (Q4UN71)
- Rickettsia prowazekii (strain Madrid E): sdhA (P31038), sdhB (Q9ZEA1)
- Rickettsia typhi (strain ATCC VR-144 / Wilmington): sdhA (Q68XN9), sdhB (Q68XS0)
- Saccharomyces cerevisiae (strain ATCC 204508 / S288c) (Baker's yeast): SDH1 (Q00711), SDH2 (P21801), YJL045W (P47052)
- Salmonella typhimurium (strain LT2 / SGSC1412 / ATCC 700720): sdhA (Q8ZQU3), sdhB (Q8ZQU2)
- Schizosaccharomyces pombe (strain 972 / ATCC 24843) (Fission yeast): sdh1 (Q9UTJ7), sdh2 (P21911)
- Shigella flexneri: frdB (P0AC50)
- Sus scrofa (Pig): SDHA (Q0QF01), SDHB (Q007T0)
- Uromyces fabae (Rust fungus): SDH2 (Q70KF8)
- Wolinella succinogenes (strain ATCC 29543 / DSM 1740 / CCUG 13145 / JCM 31913 / LMG 7466 / NCTC 11488 / FDC 602W) (Vibrio succinogenes): frdA (P17412), frdB (P17596)
- Xenopus laevis (African clawed frog): sdha-a (Q6PA58), sdha-b (Q801S2), sdhb (Q3B8J8)
- Xenopus tropicalis (Western clawed frog) (Silurana tropicalis): sdha (Q28ED0), sdhb (B0BM36)
- Zymoseptoria tritici (Speckled leaf blotch fungus) (Septoria tritici): SDH2 (O42772)

This is EC 1.3.5.1, succinate dehydrogenase.
Other names: fumarate reductase (menaquinone); succinate dehydrogenase (menaquinone); succinate dehydrogenase (quinone); succinate dehydrogenase (ubiquinone); succinic dehydrogenase
Class: Oxidoreductases (EC 1.-.-.-) > Acting on the CH-CH group of donors (EC 1.3.-.-) > With a quinone or related compound as acceptor (EC 1.3.5.-)
Comments:
- A complex generally comprising an FAD-containing component that also binds the carboxylate substrate (A subunit), a component that contains three different iron-sulfur centers [2Fe-2S], [4Fe-4S], and [3Fe-4S] (B subunit), and a hydrophobic membrane-anchor component (C, or C and D subunits) that is also the site of the interaction with quinones.
- The enzyme is found in the inner mitochondrial membrane in eukaryotes and the plasma membrane of bacteria and archaea, with the hydrophilic domain extending into the mitochondrial matrix and the cytoplasm, respectively.
- Under aerobic conditions the enzyme catalyzes succinate oxidation, a key step in the citric acid (TCA) cycle, transferring the electrons to quinones in the membrane, thus linking the TCA cycle with the aerobic respiratory chain (where it is known as complex II).
- Under anaerobic conditions the enzyme functions as a fumarate reductase, transferring electrons from the quinol pool to fumarate, and participating in anaerobic respiration with fumarate as the terminal electron acceptor.
- The enzyme interacts with the quinone produced by the organism, such as ubiquinone, menaquinone, caldariellaquinone, thermoplasmaquinone, rhodoquinone etc. Some of the enzymes contain two heme subunits in their membrane anchor subunit.
- These enzymes catalyze an electrogenic reaction and are thus classified as EC 7.1.1.12.
- Formerly EC 1.3.5.4.
